probable 2-ketogluconate transporter (PA2262); also called kguT

Organism: Pseudomonas aeruginosa PAO1
Location: Cytoplasmic Membrane
General function: transmembrane transport

Gene Ontology
Component: integral component of membrane
Process: transmembrane transport